Pro-Caspase-8 (Caspase-8, CASP8, UniProt Q14790)

Organism: Homo sapiens
EC: 3.4.22.61

Function:
Most upstream protease of the activation cascade of caspases responsible for the TNFRSF6/FAS mediated and TNFRSF1A induced cell death. Binding to the adapter molecule FADD recruits it to either receptor. The resulting aggregate called death-inducing signaling complex (DISC) performs CASP8 proteolytic activation. The active dimeric enzyme is then liberated from the DISC and free to activate downstream apoptotic proteases. Proteolytic fragments of the N-terminal propeptide (termed CAP3, CAP5 and CAP6) are likely retained in the DISC. Cleaves and activates CASP3, CASP4, CASP6, CASP7, CASP9 and CASP10. May participate in the GZMB apoptotic pathways. Cleaves ADPRT. Hydrolyzes the small-molecule substrate, Ac-Asp-Glu-Val-Asp-|-AMC. Likely target for the cowpox virus CRMA death inhibitory protein. Isoform 5, isoform 6, isoform 7 and isoform 8 lack the catalytic site and may interfere with the pro-apoptotic activity of the complex.

Regulation:
Pro-Caspase-8 activates (+) Caspase-8